Functional roles, each with the reactions it catalyses.

Arogenate dehydratase (EC 4.2.1.91)
  H+ + Pretyrosine => H2O + CO2 + L-Phenylalanine (rxn00490)
Aromatic amino acid aminotransferase gamma (EC 2.6.1.57)
  2-Oxoglutarate + L-Phenylalanine <=> L-Glutamate + Phenylpyruvate (rxn00493)
  2-Oxoglutarate + L-Tyrosine <=> L-Glutamate + p-hydroxyphenylpyruvate (rxn00527)
  Oxaloacetate + Pretyrosine <=> L-Aspartate + Prephenate (rxn01270)
Biosynthetic Aromatic amino acid aminotransferase alpha (EC 2.6.1.57)
  2-Oxoglutarate + L-Phenylalanine <=> L-Glutamate + Phenylpyruvate (rxn00493)
  2-Oxoglutarate + L-Tyrosine <=> L-Glutamate + p-hydroxyphenylpyruvate (rxn00527)
  Oxaloacetate + Pretyrosine <=> L-Aspartate + Prephenate (rxn01270)
Biosynthetic Aromatic amino acid aminotransferase beta (EC 2.6.1.57)
  2-Oxoglutarate + L-Phenylalanine <=> L-Glutamate + Phenylpyruvate (rxn00493)
  2-Oxoglutarate + L-Tyrosine <=> L-Glutamate + p-hydroxyphenylpyruvate (rxn00527)
  Oxaloacetate + Pretyrosine <=> L-Aspartate + Prephenate (rxn01270)
  2-Oxoglutarate + L-histidinol-phosphate <=> L-Glutamate + imidazole acetol-phosphate (rxn02320)
Periplasmic aromatic amino acid aminotransferase beta precursor (EC 2.6.1.57)
  2-Oxoglutarate + L-Phenylalanine <=> L-Glutamate + Phenylpyruvate (rxn00493)
  Oxaloacetate + Pretyrosine <=> L-Aspartate + Prephenate (rxn01270)
Arogenate dehydrogenase (EC 1.3.1.43)
  NAD + Pretyrosine => NADH + CO2 + L-Tyrosine (rxn00525)
  NADP + Pretyrosine => NADPH + CO2 + L-Tyrosine (rxn00526)
Chorismate mutase II (EC 5.4.99.5)
  Chorismate => Prephenate (rxn01256)
Chorismate mutase III (EC 5.4.99.5)
  Chorismate => Prephenate (rxn01256)
Periplasmic chorismate mutase I precursor (EC 5.4.99.5)
  Chorismate => Prephenate (rxn01256)
Cyclohexadienyl dehydratase (EC 4.2.1.51)(EC 4.2.1.91)
  H+ + Prephenate => H2O + CO2 + Phenylpyruvate (rxn01000)
Prephenate dehydratase (EC 4.2.1.51)
  H+ + Prephenate => H2O + CO2 + Phenylpyruvate (rxn01000)
Cyclohexadienyl dehydrogenase (EC 1.3.1.12)(EC 1.3.1.43)
  NAD + Prephenate => NADH + CO2 + p-hydroxyphenylpyruvate (rxn01268)
  NADP + Prephenate => NADPH + CO2 + p-hydroxyphenylpyruvate (rxn01269)
Prephenate and/or arogenate dehydrogenase (unknown specificity) (EC 1.3.1.12)(EC 1.3.1.43)
  NAD + Prephenate => NADH + CO2 + p-hydroxyphenylpyruvate (rxn01268)
  NADP + Prephenate => NADPH + CO2 + p-hydroxyphenylpyruvate (rxn01269)
Prephenate dehydrogenase (EC 1.3.1.12)
  NAD + Prephenate => NADH + CO2 + p-hydroxyphenylpyruvate (rxn01268)
  NADP + Prephenate => NADPH + CO2 + p-hydroxyphenylpyruvate (rxn01269)

These steps belong to the SEED subsystem Phenylalanine and Tyrosine Branches from Chorismate.
Class: Amino Acids and Derivatives > Aromatic amino acids and derivatives